MNXR119214: protein O-GlcNAc transferase

Reaction: UDP + N-Acetyl-beta-D-glucosaminyl-glycopeptide = UDP-N-acetyl-alpha-D-glucosamine + a [protein]-(L-serine/L-threonine)
Not balanced or not checked.
Compounds:
- UDP (MNXM1102128; chebi:58223), C9H11N2O12P2, charge -3, SMILES O=C1C=CN([C@@H]2O[C@H](COP(=O)([O-])OP(=O)([O-])[O-])[C@@H](O)[C@H]2O)C(=O)N1
- N-Acetyl-beta-D-glucosaminyl-glycopeptide (MNXM63459; keggC:C04502), C8H14NO6*, charge 0, SMILES [*]O[C@@H]1O[C@H](CO)[C@@H](O)[C@H](O)[C@H]1NC(C)=O
- UDP-N-acetyl-alpha-D-glucosamine (MNXM1104529; chebi:57705), C17H25N3O17P2, charge -2, SMILES CC(=O)N[C@H]1[C@@H](OP(=O)([O-])OP(=O)([O-])OC[C@H]2O[C@@H](N3C=CC(=O)NC3=O)[C@H](O)[C@@H]2O)O[C@H](CO)[C@@H](O)[C@@H]1O
- a [protein]-(L-serine/L-threonine) (MNXM147004; metacycM:Protein-L-serine-or-L-threonine), C3H4NO2*3, charge 0, SMILES [*]N[C@H](C([*])=O)C([*])O
EC numbers: 2.4.1.255 (protein O-GlcNAc transferase)

The same reaction in each source database:
- MetaCyc RXN-15205: UDP-N-acetyl-alpha-D-glucosamine + a [protein]-(L-serine/L-threonine) => UDP + a [protein] N-acetyl-beta-D-glucosaminy-(L-serine/L-threonine) + H+
